SynGO synapse annotation of Ppfia4
GO-CAM causal activity model. Organism: Mus musculus.
Rationale: The authors raised antibodies that recognize specific liprin alpha isoforms, and used these in confocal microscopy on cultured neurons. Specificity of the antibody is verified by western blot in HEK293 cells (Figure 2). Liprin a4 was found to colocalize to some extent with the presynaptic marker Bassoon (figure 11) and postsynaptic marker PSD-95 (Figure 12), suggesting a synaptic localization. There is a strong extrasynaptic, punctate component as well; and many Bassoon+ puncta do not contain Liprin a4. The synaptic liprin a4 levels are thus most likely low. Spangler et.al. used a different antibody, and also found a synaptic localization of liprin a4 using confocal microscopy.. Experimental description: Figure 11. Subcellular localization of Liprin-a1-4 and the presynaptic protein Bassoon in primary neurons. A-X: Liprin-a2 (G-L) and -a 3 (M-R) partiallyy co-localize with Bassoon; Liprin-a1 (A-F) and Liprin-a4 (S-X) show a more diffuse expression. Confocal microscopy images of immunocytochemistry of primary mouse cortical neurons DIV14-21.

Annotated activities:
1. activity of Ppfia4 [cell-based assay, confocal microscopy, immunodetection assay: PMID 21618221]
   occurs in: synapse (part of cerebral cortex) [PMID 21618221]

Gene products: Ppfia4